Curated chemical-gene interactions, Comparative Toxicogenomics Database
Organism: Rattus norvegicus

The compound binds to protein:
- Chrm3 (PMID 12435818)

The compound results in decreased expression of mRNA:
- Th (PMID 18992715)

Interactions in context:
- the compound inhibits the reaction [Bucladesine affects the localization of ABCC2 protein] (PMID 29052767)
- the compound inhibits the reaction [Taurolithocholic Acid results in decreased activity of and affects the localization of ABCC2 protein] (PMID 31300867)
- the compound inhibits the reaction [Taurolithocholic Acid results in increased phosphorylation of AKT1 protein] (PMID 31300867)
- the compound inhibits the reaction [NPPA protein results in increased secretion of CALCA protein] (PMID 17522345)
- the compound inhibits the reaction [CARTPT protein results in increased phosphorylation of GRIN1 protein] (PMID 19632277)
- the compound inhibits the reaction [[sodium bisulfite co-treated with sodium sulfite] results in increased cleavage of CASP3 protein] (PMID 21873648)
- the compound inhibits the reaction [Norepinephrine inhibits the reaction [Carbachol results in increased expression of FGF1 protein]] (PMID 15264218)
- the compound inhibits the reaction [[1-(4-(6-bromobenzo(1,3)dioxol-5-yl)-3a,4,5,9b-tetrahydro-3H-cyclopenta(c)quinolin-8-yl)ethanone binds to and results in increased activity of GPER1 protein] which results in increased expression of SLC1A2 protein] (PMID 22645130)
- the compound inhibits the reaction [Nitroprusside results in increased expression of HMOX1 protein] (PMID 16439612)
- the compound inhibits the reaction [Mevinphos results in increased expression of NOS1 protein] (PMID 17438462)
- the compound inhibits the reaction [NUCB2 protein results in increased import of Calcium] (PMID 17627999)
- the compound inhibits the reaction [UCN protein results in decreased expression of PLA2G6 protein] (PMID 17885217)
- the compound inhibits the reaction [Bucladesine results in increased activity of PRKACA protein] (PMID 31300867)
- the compound inhibits the reaction [Taurolithocholic Acid results in increased activity of PRKACA protein] (PMID 31300867)
- the compound inhibits the reaction [Colforsin results in increased expression of TH mRNA] (PMID 18992715)
- the compound inhibits the reaction [HU 211 results in decreased expression of TH mRNA] (PMID 18992715)
- the compound inhibits the reaction [Modafinil results in increased expression of TNFSF11 mRNA] (PMID 29649498)

Effects on cell and tissue processes:
- the compound inhibits the reaction [Roflumilast inhibits the reaction [Nitroprusside results in increased apoptotic process]], in Embryo, Mammalian, Heart, Cell Line (PMID 18276108)
- the compound inhibits the reaction [Isoproterenol results in increased lipid catabolic process], in Adipocytes, Cells, Cultured (PMID 18685068)
- the compound inhibits the reaction [Theophylline results in increased positive regulation of apoptotic process], in Skull, Osteoblasts, Cells, Cultured (PMID 26851681)
- the compound inhibits the reaction [bisphenol A results in increased positive regulation of calcium ion import across plasma membrane], in Testis (PMID 29476780)
- the compound inhibits the reaction [Theophylline results in increased positive regulation of reactive oxygen species biosynthetic process], in Skull, Osteoblasts, Cells, Cultured (PMID 26851681)

Compound: KT 5720 (MeSH C057416)
